A KEGG ortholog group

Pathways
- Cytokine-cytokine receptor interaction (map04060)

Functional classification
- KEGG Orthology (KO) > Brite Hierarchies > Protein families: signaling and cellular processes > Cytokines and neuropeptides
- Cytokines and neuropeptides > Cytokines > Tumor necrosis fators

The ortholog described above: tumor necrosis factor ligand superfamily member 15
KEGG ortholog K05478
Symbol: TNFSF15, VEGI

Genes in model organisms
- Homo sapiens (human): TNFSF15
- Mus musculus (house mouse): Tnfsf15
- Rattus norvegicus (rat): Tnfsf15

Cross-references
- GO: 0005164

References
- Migone TS et al. TL1A is a TNF-like ligand for DR3 and TR6/DcR3 and functions as a T cell costimulator. Immunity 16:479-92 (2002) doi:10.1016/s1074-7613(02)00283-2
- Gaur U and Aggarwal BB. Regulation of proliferation, survival and apoptosis by members of the TNF superfamily. Biochem Pharmacol 66:1403-8 (2003) doi:10.1016/S0006-2952(03)00490-8
- Bodmer JL et al. The molecular architecture of the TNF superfamily. Trends Biochem Sci 27:19-26 (2002) doi:10.1016/S0968-0004(01)01995-8
